Pathway figure: Autophagy, Myocardial Protection and the Metabolic Syndrome
Paper: Autophagy, Myocardial Protection and the Metabolic Syndrome. Zoltan Giricz, et al. J Cardiovasc Pharmacol. ;60(2):125-132. PMC3419804, F1
Text mining of the figure suggests these Homo sapiens genes: IRS1, PDK1, PTEN, TSC2, TSC1, RHEB, C3, ULK1
Text mining of the figure suggests these Mus musculus genes: ci, Pdk1, Pten, Tsc2, Tsc1, Rheb, C3, Ulk1

Caption: Insulin signaling activates the mTOR pathway via Akt and thus suppresses autophagy. The mTOR inhibitor rapamycin and its derivatives enhance autophagy. The AMPK pathway modulates the mTOR pathway via multiple mechanisms including interaction with Akt, TSC1, mTOR and Ulk1. Biguanides such as metformin and phenformin, and thiazolidinediones (TZDs), rosiglitazone and pioglitazone, enhance AMPK signaling.
